Puniya2021 - CD4+ Th17 cell metabolism model (BioModels MODEL1909260006)

CD4+ T cells are critical components in the human immune system. They produce cytokines to fight against pathogens and abnormal cells and stimulate other cells, such as B cells, macrophages, and neutrophils, to generate an immune response. T helper 17 (Th17) cells are subtype CD4+ T cells that differentiate from naive CD4+ T cells in a specific cytokine environment. The Th17 cell model consists of 5282 reactions, 3263 metabolites, and 1250 genes. CD4+ T cell models helped identify drug targets and repurposable drugs against autoimmune diseases.
Publication: Integrative computational approach identifies drug targets in CD4+ T-cell-mediated immune disorders | Bhanwar Lal Puniya, Rada Amin, Bailee Lichter, Robert Moore, Alex Ciurej, Sydney J. Bennett, Ab Rauf Shah, Matteo Barberis, Tomáš Helikar | NPJ Systems Biology and Applications , 1/ 2021 , DOI: 10.1038/s41540-020-00165-3 | Department of Biochemistry, University of Nebraska-Lincoln, Lincoln, USA. Systems Biology, School of Biosciences and Medicine, Faculty of Health and Medical Sciences, University of Surrey, Guildford, UK. Centre for Mathematical and Computational Biology, CMCB, University of Surrey, Guildford, UK. Synthetic Systems Biology and Nuclear Organization, Swammerdam Institute for Life Sciences, University of Amsterdam, Amsterdam, The Netherlands. | CD4+ T cells provide adaptive immunity against pathogens and abnormal cells, and they are also associated with various immune-related diseases. CD4+ T cells’ metabolism is dysregulated in these pathologies and represents an opportunity for drug discovery and development. Genome-scale metabolic modeling offers an opportunity to accelerate drug discovery by providing high-quality information about possible target space in the context of a modeled disease. Here, we develop genome-scale models of naïve, Th1, Th2, and Th17 CD4+ T-cell subtypes to map metabolic perturbations in rheumatoid arthritis, multiple sclerosis, and primary biliary cholangitis. We subjected these models to in silico simulations for drug response analysis of existing FDA-approved drugs and compounds. Integration of disease-specific differentially expressed genes with altered reactions in response to metabolic perturbations identified 68 drug targets for the three autoimmune diseases. In vitro experimental validation, together with literature-based evidence, showed that modulation of fifty percent of identified drug targets suppressed CD4+ T cells, further increasing their potential impact as therapeutic interventions. Our approach can be generalized in the context of other diseases, and the metabolic models can be further used to dissect CD4+ T-cell metabolism.

Format: SBML (L3V1)

Annotations: hasProperty; Mathematical Modelling Ontology Constraint-based model